A KEGG ortholog group

## Reactions catalysed
- CMP-N-acetylneuraminate + 2 Ferrocytochrome b5 + Oxygen + 2 H+ <=> CMP-N-glycoloylneuraminate + 2 Ferricytochrome b5 + H2O (R01115)
- N-Acetylneuraminate + 2 Ferrocytochrome b5 + Oxygen + 2 H+ <=> N-Glycoloyl-neuraminate + 2 Ferricytochrome b5 + H2O (R01803)

## Pathways
- O-Antigen nucleotide sugar biosynthesis (map00541)
- Metabolic pathways (map01100)
- Biosynthesis of nucleotide sugars (map01250)

## Modules
- CMP-Neu5Ac/Neu5Gc biosynthesis, animals, UDP-GlcNAc => CMP-Neu5Ac => CMP-Neu5Gc (M00955)

## Functional classification
- Enzymes > 1. Oxidoreductases > 1.14  Acting on paired donors, with incorporation or reduction of molecular oxygen > 1.14.18  With another compound as one donor, and incorporation of one atom of oxygen into the other donor > 1.14.18.2  this ortholog

Name of this ortholog: CMP-N-acetylneuraminate monooxygenase
KEGG ortholog K08080
Symbol: CMAH
EC: 1.14.18.2

## Genes in model organisms
- Mus musculus (house mouse): Cmah
- Rattus norvegicus (rat): Cmah
- Danio rerio (zebrafish): cmah

## Cross-references
- GO: 0030338

## References
- Kawano T et al. Molecular cloning of cytidine monophospho-N-acetylneuraminic acid hydroxylase. Regulation of species- and tissue-specific expression of N-glycolylneuraminic acid. J Biol Chem 270:16458-63 (1995) PMID:7608218
